8-azaadenine
Cricetulus griseus, Comparative Toxicogenomics Database, MeSH C006654

Interactions in context:
- [2-amino-1-methyl-6-phenylimidazo(4,5-b)pyridine results in increased mutagenesis of APRT gene] which affects the susceptibility to 8-azaadenine (PMID 10692228)
- APRT protein affects the susceptibility to 8-azaadenine (PMID 10692228)
- SULT1A1 protein promotes the reaction [[2-amino-1-methyl-6-phenylimidazo(4,5-b)pyridine results in increased mutagenesis of APRT gene] which affects the susceptibility to 8-azaadenine] (PMID 10692228)
- SULT1A3 protein promotes the reaction [[2-amino-1-methyl-6-phenylimidazo(4,5-b)pyridine results in increased mutagenesis of APRT gene] which affects the susceptibility to 8-azaadenine] (PMID 10692228)
